A drug group

[Class]
- Blood modifier agent
- DG01809  P2Y12 receptor antagonist

Name of this drug group: Elinogrel
KEGG drug group DG01295

[Members]
- D09607  Elinogrel (USAN/INN)
- D09608  Elinogrel potassium (USAN)
